Regulatory module: Module M25.21: positive regulation of transcription, DNA-templated
Species: Bacillus subtilis subsp. subtilis str. 168
Database: Abasy Atlas
Enriched processes: positive regulation of transcription, DNA-templated (GO:0045893, q = 2.6e-02)
Method: natural decomposition of the regulatory network into locally independent modules

Genes:
- levR: transcriptional regulatory protein LevR
